atrochrysone-2-carbonyl-[acyl-carrier protein] synthase
Rhea reaction RHEA:64232

Enzyme classification: EC 2.3.1.336, atrochrysone-2-carbonyl-[acyl-carrier protein] synthase
Equation: holo-[ACP] + 8 malonyl-CoA + 8 H(+) = (3R)-atrochrysone 2-carbonyl-[ACP] + 8 CO2 + 8 CoA + 2 H2O
Participants:
- holo-[ACP]: GENERIC:9685; reactive part O-(pantetheine-4'-phosphoryl)-L-serine residue (CHEBI:64479)
- 8 x malonyl-CoA [malonyl-CoA(5−)]: CHEBI:57384; formula C24H33N7O19P3S, charge -5; SMILES CC(C)(COP(=O)([O-])OP(=O)([O-])OC[C@H]1O[C@@H](n2cnc3c(N)ncnc32)[C@H](O)[C@@H]1OP(=O)([O-])[O-])[C@@H](O)C(=O)NCCC(=O)NCCSC(=O)CC(=O)[O-]
- 8 x H(+) [hydron]: CHEBI:15378; formula H, charge 1; SMILES [H+]
- (3R)-atrochrysone 2-carbonyl-[ACP]: GENERIC:20479; reactive part O-{[(3R)-atrochrysone 2-carboxyl]pantetheine-4'-phosphoryl}-L-serine residue (CHEBI:234110)
- 8 x CO2 [carbon dioxide]: CHEBI:16526; formula CO2, charge 0; SMILES O=C=O
- 8 x CoA [coenzyme A(4−)]: CHEBI:57287; formula C21H32N7O16P3S, charge -4; SMILES CC(C)(COP(=O)([O-])OP(=O)([O-])OC[C@H]1O[C@@H](n2cnc3c(N)ncnc32)[C@H](O)[C@@H]1OP(=O)([O-])[O-])[C@@H](O)C(=O)NCCC(=O)NCCS
- 2 x H2O [water]: CHEBI:15377; formula H2O, charge 0; SMILES O
Reaction SMILES (left to right): *N[C@@H](COP(=O)([O-])OCC(C)(C)[C@@H](O)C(=O)NCCC(=O)NCCS)C(*)=O.CC(C)(COP(=O)([O-])OP(=O)([O-])OC[C@H]1O[C@@H](N2C=NC3=C2N=CN=C3N)[C@H](O)[C@@H]1OP(=O)([O-])[O-])[C@@H](O)C(=O)NCCC(=O)NCCSC(=O)CC(=O)[O-].CC(C)(COP(=O)([O-])OP(=O)([O-])OC[C@H]1O[C@@H](N2C=NC3=C2N=CN=C3N)[C@H](O)[C@@H]1OP(=O)([O-])[O-])[C@@H](O)C(=O)NCCC(=O)NCCSC(=O)CC(=O)[O-].CC(C)(COP(=O)([O-])OP(=O)([O-])OC[C@H]1O[C@@H](N2C=NC3=C2N=CN=C3N)[C@H](O)[C@@H]1OP(=O)([O-])[O-])[C@@H](O)C(=O)NCCC(=O)NCCSC(=O)CC(=O)[O-].CC(C)(COP(=O)([O-])OP(=O)([O-])OC[C@H]1O[C@@H](N2C=NC3=C2N=CN=C3N)[C@H](O)[C@@H]1OP(=O)([O-])[O-])[C@@H](O)C(=O)NCCC(=O)NCCSC(=O)CC(=O)[O-].CC(C)(COP(=O)([O-])OP(=O)([O-])OC[C@H]1O[C@@H](N2C=NC3=C2N=CN=C3N)[C@H](O)[C@@H]1OP(=O)([O-])[O-])[C@@H](O)C(=O)NCCC(=O)NCCSC(=O)CC(=O)[O-].CC(C)(COP(=O)([O-])OP(=O)([O-])OC[C@H]1O[C@@H](N2C=NC3=C2N=CN=C3N)[C@H](O)[C@@H]1OP(=O)([O-])[O-])[C@@H](O)C(=O)NCCC(=O)NCCSC(=O)CC(=O)[O-].CC(C)(COP(=O)([O-])OP(=O)([O-])OC[C@H]1O[C@@H](N2C=NC3=C2N=CN=C3N)[C@H](O)[C@@H]1OP(=O)([O-])[O-])[C@@H](O)C(=O)NCCC(=O)NCCSC(=O)CC(=O)[O-].CC(C)(COP(=O)([O-])OP(=O)([O-])OC[C@H]1O[C@@H](N2C=NC3=C2N=CN=C3N)[C@H](O)[C@@H]1OP(=O)([O-])[O-])[C@@H](O)C(=O)NCCC(=O)NCCSC(=O)CC(=O)[O-].[H+].[H+].[H+].[H+].[H+].[H+].[H+].[H+]>>*N[C@@H](COP(=O)([O-])OCC(C)(C)[C@@H](O)C(=O)NCCC(=O)NCCSC(=O)C1C(=O)C2=C(C=C3C=C(O)C=C(O)C3=C2O)C[C@@]1(C)O)C(*)=O.O=C=O.O=C=O.O=C=O.O=C=O.O=C=O.O=C=O.O=C=O.O=C=O.CC(C)(COP(=O)([O-])OP(=O)([O-])OC[C@H]1O[C@@H](N2C=NC3=C2N=CN=C3N)[C@H](O)[C@@H]1OP(=O)([O-])[O-])[C@@H](O)C(=O)NCCC(=O)NCCS.CC(C)(COP(=O)([O-])OP(=O)([O-])OC[C@H]1O[C@@H](N2C=NC3=C2N=CN=C3N)[C@H](O)[C@@H]1OP(=O)([O-])[O-])[C@@H](O)C(=O)NCCC(=O)NCCS.CC(C)(COP(=O)([O-])OP(=O)([O-])OC[C@H]1O[C@@H](N2C=NC3=C2N=CN=C3N)[C@H](O)[C@@H]1OP(=O)([O-])[O-])[C@@H](O)C(=O)NCCC(=O)NCCS.CC(C)(COP(=O)([O-])OP(=O)([O-])OC[C@H]1O[C@@H](N2C=NC3=C2N=CN=C3N)[C@H](O)[C@@H]1OP(=O)([O-])[O-])[C@@H](O)C(=O)NCCC(=O)NCCS.CC(C)(COP(=O)([O-])OP(=O)([O-])OC[C@H]1O[C@@H](N2C=NC3=C2N=CN=C3N)[C@H](O)[C@@H]1OP(=O)([O-])[O-])[C@@H](O)C(=O)NCCC(=O)NCCS.CC(C)(COP(=O)([O-])OP(=O)([O-])OC[C@H]1O[C@@H](N2C=NC3=C2N=CN=C3N)[C@H](O)[C@@H]1OP(=O)([O-])[O-])[C@@H](O)C(=O)NCCC(=O)NCCS.CC(C)(COP(=O)([O-])OP(=O)([O-])OC[C@H]1O[C@@H](N2C=NC3=C2N=CN=C3N)[C@H](O)[C@@H]1OP(=O)([O-])[O-])[C@@H](O)C(=O)NCCC(=O)NCCS.CC(C)(COP(=O)([O-])OP(=O)([O-])OC[C@H]1O[C@@H](N2C=NC3=C2N=CN=C3N)[C@H](O)[C@@H]1OP(=O)([O-])[O-])[C@@H](O)C(=O)NCCC(=O)NCCS.[H]O[H].[H]O[H]
Status: approved, chemically balanced.
Cross-references: MetaCyc RXN-25262; KEGG R13618

Enzymes curated in Swiss-Prot (18 proteins, 16 organisms):
- Aspergillus novofumigatus (strain IBT 16806): nsrB, Atrochrysone carboxylic acid synthase nsrB (A0A2I1C3X5; physiological direction left-to-right; experimental; PMID:32105084)
- Aspergillus terreus (strain NIH 2624 / FGSC A1156): gedC, Atrochrysone carboxylic acid synthase (Q0CCY3; physiological direction left-to-right; experimental; PMID:19549600)
- Calonarius odorifer (Mushroom) (Cortinarius odorifer): Atrochrysone carboxylic acid synthase PKS1 (P9WES1; physiological direction left-to-right; experimental; PMID:35218274); Atrochrysone carboxylic acid synthase PKS4 (P9WES2; physiological direction left-to-right; experimental; PMID:35218274)
- Fulvia fulva (Tomato leaf mold) (Passalora fulva): claG, Atrochrysone carboxylic acid synthase (P0CU67; physiological direction left-to-right; experimental; PMID:27274078)
- Stemphylium lycopersici (Tomato gray leaf spot disease fungus) (Thyrospora lycopersici): DDE83_006646, Atrochrysone carboxylic acid synthase (A0A364MYU4; physiological direction left-to-right; experimental; PMID:31028901)
- Talaromyces sp: phlD, Atrochrysone carboxylic acid synthase phlD (P0DYC4; physiological direction left-to-right; experimental; PMID:35274920)
- Aspergillus aculeatus (strain ATCC 16872 / CBS 172.66 / WB 5094): AacuL, Atrochrysone carboxylic acid synthase AacuL (A0A1L9WLD9; physiological direction left-to-right; by similarity)
- Aspergillus chevalieri (Eurotium chevalieri): AcPKS, Atrochrysone carboxylic acid synthase (A0A7R7ZK98; physiological direction left-to-right; curator inference; PMID:36648527)
- Aspergillus fumigatus (strain ATCC MYA-4609 / CBS 101355 / FGSC A1100 / Af293) (Neosartorya fumigata): encA, Atrochrysone carboxylic acid synthase (Q4W944; physiological direction left-to-right; curator inference; PMID:22492455); tpcC, Atrochrysone carboxylic acid synthase (Q4WQZ5; physiological direction left-to-right; curator inference; PMID:26242966)
- Aspergillus nidulans (strain FGSC A4 / ATCC 38163 / CBS 112.46 / NRRL 194 / M139) (Emericella nidulans): mdpG, Atrochrysone carboxylic acid synthase (Q5BH30; physiological direction left-to-right; curator inference; PMID:20139316)
- Claviceps purpurea (strain 20.1) (Ergot fungus) (Sphacelia segetum): CPUR_05437, Non-reducing polyketide synthase CPUR_05437 (M1WG96; physiological direction left-to-right; curator inference; PMID:28955461)
- Cryptosporiopsis sp. (strain 8999): dmx-nrPKS, Atrochrysone carboxylic acid synthase (A0A4P8DJU2; physiological direction left-to-right; by similarity)
- Escovopsis weberi: emoG, Atrochrysone carboxylic acid synthase (A0A0M8N4Y4; physiological direction left-to-right; curator inference; PMID:29880868)
- Paecilomyces divaricatus (Penicillium divaricatum): Agnpks1, Atrochrysone carboxylic acid synthase Agnpks1 (A0A411PQP9; physiological direction left-to-right; curator inference; PMID:30746079)
- Pestalotiopsis fici (strain W106-1 / CGMCC3.15140): ptaA, Non-reducing polyketide synthase ptaA (A0A067XNI2; physiological direction left-to-right; curator inference; PMID:24302702)
- Pseudocercospora fijiensis (strain CIRAD86) (Black leaf streak disease fungus) (Mycosphaerella fijiensis): PKS8-1, Non-reducing polyketide synthase PKS8-1 (M3A326; physiological direction left-to-right; curator inference; PMID:30735556)

Literature: PMID:19549600, PMID:27274078, PMID:36507600
